# bacitracin synthase 1
KEGG ortholog K16093
Symbol: bacA

Pathways:
- Nonribosomal peptide structures (map01054)

Functional classification:
- KEGG Orthology (KO) > Brite Hierarchies > Protein families: metabolism > Polyketide biosynthesis proteins
- Polyketide biosynthesis proteins > Nonribosomal peptide synthetase (NRPS) > Linear NRPS > Bacitracin synthetase

References:
- Konz D et al. The bacitracin biosynthesis operon of Bacillus licheniformis ATCC 10716: molecular characterization of three multi-modular peptide synthetases. Chem Biol 4:927-37 (1997) PMID:9427658
